MNXR199472: reaction in the MetaNetX namespace

Reaction: L-lysyl-5'-AMP (MNXM1129581) + a holo-[L-lysyl-carrier protein] (MNXM1563184) = an L-lysyl-[L-lysyl-carrier protein] (MNXM1562945) + H(+) (MNXM1) + AMP (MNXM728294)
Mass and charge balanced.

The same reaction in each source database:
- MetaCyc RXN-22680: (L-lysyl)adenylate + a holo-[L-lysyl-carrier protein] => an L-lysyl-[L-lysyl-carrier protein] + AMP + H+
